Malonate (cpd00308) in ModelSEED biochemistry

formula C3H2O4, charge -2, mass 102.0; SMILES O=C([O-])CC(=O)[O-]; InChIKey OFOBLEOULBTSOW-UHFFFAOYSA-L

Synonyms: (-)OOC-CH2-COO(-); MALONATE ION; Malonic acid; Propanedioic acid; malo; malonic acid; malonic acid, ion(2-); malonyl

KEGG C00383; MetaCyc MALONATE; ChEBI 15792; BiGG malon

Formed in:
- H2O + NAD + 3-Oxopropanoate <=> NADH + 2 H+ + Malonate (rxn01172, EC 1.2.1.15)
- H2O + NADP + 3-Oxopropanoate <=> NADPH + 2 H+ + Malonate (rxn01173, EC 1.2.1.15)
- 2 H2O + Malonylurea => H+ + Urea + Malonate (rxn01542, EC 3.5.2.1)
- H2O + Malonuric acid => H+ + Urea + Malonate (rxn07445, EC 3.5.1.95)
- Malonate [outside] + Na+ [outside] <=> Malonate [inside] + Na+ [inside] (rxn12432)
- H+ [outside] + Malonate [third compartment] <=> H+ [inside] + Malonate [inside] (rxn12447)
- 2 H+ [outside] + Malonate [outside] <=> 2 H+ [inside] + Malonate [inside] (rxn12569)
- Phosphate [outside] + Malonate [inside] <=> Phosphate [inside] + Malonate [outside] (rxn13118)
- H2O + 3-Oxopropanoate + NAD-P-OR-NOP <=> 2 H+ + Malonate + NADH-P-OR-NOP (rxn20160, EC 1.2.1.15)
- H2O + Malonyldaidzin => H+ + Malonate + Daidzin (rxn23865)
- H2O + Malonylgenistin => 2 H+ + Malonate + genistin (rxn23868)
- H2O + Medicarpin 3-O-glucoside-6'-malonate => H+ + Malonate + (-)-Medicocarpin (rxn23897)
- H2O + (-)-maackiain-3-O-glucoside-6''-malonate => H+ + Malonate + Trifolirhizin (rxn23930)
- H2O + Biochanin A 7-O-(6-O-malonyl-beta-D-glucoside) <=> Malonate + Biochanin A-beta-D-glucoside (rxn23974)
- H2O + formononetin-7-O-glucoside-6''-malonate => H+ + Malonate + Ononin (rxn24009)
- H2O + afrormosin-7-O-glucoside-6''-O-malonate => H+ + Malonate + afrormosin-7-O-glucoside (rxn25568)
- Malonyl-CoA + Meglutol <=> HMG-CoA + Malonate (rxn45568)
- Malonate [inside] <=> Malonate [outside] (rxn50140)
- H2O + Malonyl-CoA => CoA + H+ + Malonate (rxn51126)
Consumed in:
- Acetyl-CoA + Malonate <=> Acetate + Malonyl-CoA (rxn00534, EC 2.8.3.3)
- H+ + Malonate => CO2 + Acetate (rxn12206, EC 4.1.1.88, 4.1.1.89)
- H+ + Malonate + Acetyl-ACP <=> Acetate + Malonyl-acyl-carrierprotein- (rxn14087, EC 2.3.1.187)
- ATP + CoA + Malonate <=> PPi + AMP + Malonyl-CoA (rxn22818, EC 6.2.1.-)
- ATP + H+ + Malonate + ACP <=> PPi + AMP + Malonyl-acyl-carrierprotein- (rxn22819, EC 6.2.1.-)
- Malonate + Malonate-Decarboxylases-Acetyl-Form <=> Acetate + Malonate-Decarboxylases-Malonyl-Form (rxn25792, EC 2.3.1.187)
- NADP + Malonate + CoM <=> NADPH + CO2 + 2-carboxyethyl-CoM (rxn42368, EC 1.8.1.5)
- H+ [inside] + Malonate [inside] + Na+ [inside] <=> CO2 [inside] + Acetate [inside] + Na+ [outside] (rxn46442, EC 7.2.4.d)
- ATP + Malonate + ACP <=> PPi + AMP (rxn46786)